Pathway figure: Mouse model of prenatal exposure to Interleukin-6 to study the developmental origin of health and disease
Paper: A mouse model of prenatal exposure to Interleukin-6 to study the developmental origin of health and disease. Tarak Srivastava, et al. Sci Rep. 2021;11:13260. PMC8225793, F5
Candidate Homo sapiens genes, from OCR of the figure and alias matching: MCM2, STAM, DAXX, MAL, SMAD4, CDK2, IRF9, MDM2, TEK, MAX, BUB3, BUB1, SMC3, CDH1, KLHL27, APP
Candidate Mus musculus genes, from OCR of the figure and alias matching: Mcm2, Mcm7, Stam, Daxx, tp, Mal, Smad4, Cdk2, tu, pad, Irf9, 106821731, Mdm2, Tek, Max, ap, Bub3, Bub1, da, Smc3, Rad21, Esp1, Cdh1, Ipp, El1, App

Caption: JAK-STAT, cell cycle and apoptosis pathways (KEGG pathways). JAK-STAT pathway plays a role in cell cycle and apoptosis. Genes with significantly different expression were identified using specific RT2 Profiler PCR Arrays for cell cycle and apoptosis. Of these, 14 (11.4% of 123 genes) of cell cycle gens and 11 (8.1% of 136 genes) of apoptosis genes were mapped to KEGG pathways (adapted with permission from Kanehisa Laboratories (KEGG Database Project),). Mapped genes are highlighted in red font.
